Candidate Homo sapiens genes, from OCR of the figure and alias matching: SLC7A11, SLC7A11-AS1, NCOA4, GPX4, CD40, CD36, FTH1, FTL, COQ2, POR, MYC, ACSL4, LPCAT3

Caption: Regulation of ferroptosis in MM. BMSCs increases the iron level in MM cells, thereby enhancing steroid biosynthesis pathway to produce lanosterol, which is a major source of ROS in MM cells. The direct coupling of CD40 ligand and CD40 receptor governs lanosterol biosynthesis, and CD40 neutralizing antibody or conditional depletion of Cd40l disrupts CD40/CD40L interaction eliminates the increased iron level and lanosterol production of MM cells localized in the Vk*MYC Vk12653 or NSG mouse models. MM cells induce BM adipocytes lipolysis, then the released free fatty acids (FFAs) secreted from adipocytes are taken up by MM cells through FA transporter proteins (FATPs). The higher FA uptake leads to lipotoxicity through a ferroptosis mechanism. Inhibition of either BM adipocytes lipolysis or FFA transporter into MM cells could be a potential novel strategy to prevent MM progression
Paper: Ferroptosis targeting: a novel therapeutic armamentarium in multiple myeloma. Yumin Wang, et al. Cancer Cell Int. 2026;26(NA). PMC13141456, F2
Pathway figure: Ferroptosis in MM
